Organism: Pseudomonas aeruginosa PAO1
Location: Cytoplasmic Membrane
General function: protein secretion by the type II secretion system
Specific function: protein transporter activity

Protein: general secretion pathway protein I PilD-dependent protein PddC (xcpV, PA3099); also called pddC